HCV-Mediated Apoptosis of Hepatocytes in Culture and Viral Pathogenesis
HCV-Mediated Apoptosis of Hepatocytes in Culture and Viral Pathogenesis. Erica Silberstein, et al. PLoS One. 2016;11(6):e0155708. PMC4900611, F7

Pathway analysis was performed with the Pathway Studio 9 software. Using the PCR Array data, a network was generated in which the genes and gene products are represented by nodes. The shapes of the nodes represent the protein’s primary function and the connection lines indicate the type of interaction (colored lines: direct regulation; dotted gray lines: indirect regulation). Color intensity reflects the level of gene expression in LB-piVe infected cells versus control if the fold-change ≥1.2 (red: up-regulated; blue: down-regulated; grey: no change in expression).

Automatic matches of the figure's words to Homo sapiens gene names (unchecked): NGF, DAXX, TRADD, FADD, TRAF2, CRADD, CFLAR, BAD, CASP2, CASP10, BCL2, BAK1, BID, DIABLO, MCL1, BIK, BAX, HTRA2, BOK, HUWE1, XIAP, CYCS, CASP4, GAS2, SPTAN1, APP, DFFA, ENDOG, PARP1
